Thalidomide
Mesocricetus auratus, Comparative Toxicogenomics Database, MeSH D013792

Effects on cell and tissue processes:
- Thalidomide inhibits the reaction [Lipopolysaccharides results in increased leukocyte tethering or rolling], in Mouth Mucosa (PMID 9372310)
